MNXR182113: phosphatidylserine decarboxylase

Reaction: CO2 + 1-(15Z-tetracosenoyl)-2-(9Z,12Z-octadecadienoyl)-sn-glycero-3-phosphoethanolamine = H(+) + 1-(15Z-tetracosenoyl)-2-(9Z,12Z-octadecadienoyl)-sn-glycero-3-phospho-L-serine
Mass and charge balanced.
Compounds:
- CO2 (MNXM13; chebi:16526), CO2, charge 0, SMILES O=C=O
- 1-(15Z-tetracosenoyl)-2-(9Z,12Z-octadecadienoyl)-sn-glycero-3-phosphoethanolamine (MNXM32639; slm:000031972), C47H88NO8P, charge 0, SMILES CCCCC/C=C\C/C=C\CCCCCCCC(=O)O[C@H](COC(=O)CCCCCCCCCCCCC/C=C\CCCCCCCC)COP(=O)([O-])OCC[NH3+]
- H(+) (MNXM1; mnx:PROTON), H, charge 1, SMILES [H+]
- 1-(15Z-tetracosenoyl)-2-(9Z,12Z-octadecadienoyl)-sn-glycero-3-phospho-L-serine (MNXM32640; slm:000002836), C48H87NO10P, charge -1, SMILES CCCCC/C=C\C/C=C\CCCCCCCC(=O)O[C@H](COC(=O)CCCCCCCCCCCCC/C=C\CCCCCCCC)COP(=O)([O-])OC[C@H]([NH3+])C(=O)[O-]
EC numbers: 4.1.1.65 (phosphatidylserine decarboxylase)

The same reaction in each source database:
- ModelSEED rxn36979 (phosphatidylserine decarboxylase; PHOSPHASERDECARB-RXN.c.metaexp.CPD-8394_CPD-8411; PS decarboxylase; phosphatidyl-L-serine carboxy-lyase; phosphatidyl-L-serine carboxy-lyase (phosphatidylethanolamine-forming)): H+ + 1-(15Z-tetracosenoyl)-2-(9Z,12Z-octadecadienoyl)-sn-glycero-3-phosphoserine = CO2 + 1-(15Z-tetracosenoyl)-2-(9Z,12Z-octadecadienoyl)-sn-glycero-3-phosphoethanolamine
- ModelSEED rxn37002 (phosphatidylserine decarboxylase; PHOSPHASERDECARB-RXN.m.metaexp.CPD-8394_CPD-8411; PS decarboxylase; phosphatidyl-L-serine carboxy-lyase; phosphatidyl-L-serine carboxy-lyase (phosphatidylethanolamine-forming)): H+ + 1-(15Z-tetracosenoyl)-2-(9Z,12Z-octadecadienoyl)-sn-glycero-3-phosphoserine = CO2 + 1-(15Z-tetracosenoyl)-2-(9Z,12Z-octadecadienoyl)-sn-glycero-3-phosphoethanolamine
